Kinetic measurements of one enzymatic reaction
Bos taurus: xanthine oxidase (EC 1.17.3.2), XDH (P80457). Source: Xanthine oxidase from human liver: purification and characterization (PMID 3010873).
  forward direction; tissue milk; rate law Michaelis-Menten; pH 6.8, 37 °C; Vmax 8.75e-05 ± 4.333e-06 mol s^-1 g^-1, Km(Hypoxanthine) 6e-06 ± 8e-07 M
Homo sapiens: xanthine oxidase (EC 1.17.3.2), XDH (P47989). Source: Xanthine oxidase from human liver: purification and characterization (PMID 3010873).
  forward direction; tissue liver; rate law Michaelis-Menten; pH 6.8, 37 °C; Km(Hypoxanthine) 9e-06 ± 1.2e-06 M, Vmax 0.00011 ± 5.5e-06 mol s^-1 g^-1
Lens culinaris: xanthine oxidase (EC 1.17.3.2). Source: Xanthine oxidase in lentil (Lens esculenta) seedlings (PMID 922022).
  forward direction; tissue seedling

Reaction: 2 H2O + 2 O2 + Hypoxanthine <-> Urate + 2 H2O2 (SABIO-RK)
MetaNetX Reaction: MNXR130893